Relations of Homo sapiens CREB1 in PhosphoSitePlus, through Pathway Commons

CREB1 has its phosphorylation controlled by AKT1 [PMID 2052361, 2573431, 7551568, 7608156, 7798217, 7876182 and 131 more]; ATM [PMID 7798217, 7876182, 8552098, 8887554, 9528766, 9687510 and 122 more]; ATR [PMID 15073328, 16293623, 17209043, 17426037, 20730097, 23814058]; CAMK4 [PMID 2052361, 2573431, 7551568, 7608156, 7798217, 7876182 and 131 more]; CDK1 [PMID 19690332, 20573984, 23186163, 23749302, 23814058, 25159151 and 3 more]; CSNK1A1 [PMID 8552098, 15073328, 17209043, 17525332, 19336000, 20730097 and 4 more]; CSNK2A1 [PMID 15073328, 17209043, 17525332, 19336000, 20730097, 22617229 and 3 more]; GSK3B [PMID 7798217, 12900420, 15073527, 20541704]; HIPK1 [PMID 19690332, 20573984, 23186163, 23814058, 25159151, 25814448 and 2 more]; HIPK2 [PMID 19690332, 20573984, 23186163, 23814058, 25159151, 25814448 and 2 more]; MAP3K8 [PMID 7798217, 7876182, 8552098, 8887554, 9528766, 9687510 and 114 more]; MAPKAPK2 [PMID 1545823, 2052361, 2573431, 7551568, 7608156, 7798217 and 138 more]; PRKACA [PMID 1545823, 2052361, 2573431, 7551568, 7608156, 7798217 and 138 more]; PRKCE [PMID 7798217, 7876182, 8552098, 8887554, 9528766, 9687510 and 114 more]; PRKD1 [PMID 7798217, 7876182, 8552098, 8887554, 9528766, 9687510 and 114 more]; RPS6KA1 [PMID 1545823, 2052361, 2573431, 7551568, 7608156, 7798217 and 142 more]; RPS6KA2 [PMID 2052361, 2573431, 7551568, 7608156, 7798217, 7876182 and 131 more]; RPS6KA3 [PMID 1545823, 2052361, 2573431, 7551568, 7608156, 7798217 and 137 more]; RPS6KA4 [PMID 1545823, 7798217, 7876182, 8552098, 8688081, 8887554 and 121 more]; RPS6KA5 [PMID 1545823, 2052361, 2573431, 7551568, 7608156, 7798217 and 137 more]; SGK1 [PMID 2052361, 2573431, 7551568, 7608156, 7798217, 7876182 and 131 more]; TSSK4 [PMID 7798217, 7876182, 8552098, 8887554, 9528766, 9687510 and 114 more].
CREB1 has its state changed by RPS6KA1 [PMID 1545823, 2052361, 2573431, 7551568, 7608156, 7798217 and 143 more]; RPS6KA3 [PMID 1545823, 2052361, 2573431, 7551568, 7608156, 7798217 and 138 more].